oxycodegol
Type: synthetic organic

Targets:
- δ receptor [OPRD1] (agonist; pKi 5.4; human; PMID 28778859)
- μ receptor [OPRM1] (agonist; pKi 6.6; human; PMID 28778859)